Regulator: DUSP9
Type: protein
Organism: Homo sapiens
Identifier: Q99956
Protein name: Dual specificity protein phosphatase 9

Targets:
- DUSP9 down-regulates ERK1/2 (protein family) by binding. PMID 21908610
- DUSP9 down-regulates Gbeta (protein family) by binding. PMID 21908610
- DUSP9 down-regulates MAPK1 by binding. PMID 21908610
- DUSP9 down-regulates MAPK3 by binding. PMID 21908610
- DUSP9 down-regulates MAPK1 by dephosphorylation. PMID 21908610
- DUSP9 down-regulates MAPK14 by dephosphorylation. PMID 11988087